Reactions with no subsystem in Burkholderia cenocepacia (part 2 of 5)
Subsystem of Fang2011 - Genome-scale metabolic network of Burkholderia cenocepacia (iKF1028) (BioModels MODEL1507180051), a genome-scale metabolic model of Burkholderia cenocepacia. It holds 755 reactions.

- L-Glutamine + D-Fructose 6-phosphate ⇌ L-Glutamate + D-Glucosamine 6-phosphate in the cytosol. L-Glutamine:D-fructose-6-phosphate aminotransferase (hexoseisomerizing), no gene assigned.
- L-Glutamate + H+ + N2-Acetyl-L-ornithine ⇌ N-Acetyl-L-glutamate + Ornithine in the cytosol. glutamate N-acetyltransferase, no gene assigned.
- ATP + N-Acetyl-L-glutamate → ADP + N-Acetyl-L-glutamate 5-phosphate in the cytosol. ATP:N-acetyl-L-glutamate 5-phosphotransferase, no gene assigned.
- NADP+ + Orthophosphate + N-Acetyl-L-glutamate 5-semialdehyde ⇌ NADPH + H+ + N-Acetyl-L-glutamate 5-phosphate in the cytosol. N-Acetyl-L-glutamate-5-semialdehyde:NADP+ 5-oxidoreductase(phosphrylating), no gene assigned.
- Ornithine + R-3-hydroxy-hexadecanoyl-ACP → ACP + LOL(3-OH-16:0) in the cytosol. lyso-ornithine lipid (3-OH-16:0), no gene assigned.
- LOL(3-OH-16:0) + 2-hydroxy-Octadec-ACP(n-C18:1) → ACP + Ornithine lipid (3-OH-16:0 2-OH-18:1) in the cytosol. Ornithine lipid (3-OH-140 2-OH-181), no gene assigned.
- Ornithine + (R)-3-Hydroxytetradecanoyl-[acyl-carrier protein] → ACP + LOL(3-OH-14:0) in the cytosol. lyso-ornithine lipid (3-OH-14:0), no gene assigned.
- LOL(3-OH-14:0) + 2-hydroxy-Octadec-ACP(n-C18:1) → ACP + Ornithine lipid (3-OH-14:0 2-OH-18:1) in the cytosol. Ornithine lipid (3-OH-140 2-OH-181), no gene assigned.
- H2O + NAD+ + L-Glutamate ⇌ NADH + NH3 + 2-Oxoglutarate + 2 H+ in the cytosol. L-Glutamate:NAD+ oxidoreductase (deaminating), no gene assigned.
- 2-Oxoglutarate + 4-Aminobutanoate ⇌ L-Glutamate + Succinate semialdehyde in the cytosol. 4-Aminobutanoate:2-oxoglutarate aminotransferase, no gene assigned.
- 2-Oxoglutarate + N2-Acetyl-L-ornithine ⇌ L-Glutamate + N-Acetyl-L-glutamate 5-semialdehyde in the cytosol. N2-Acetyl-L-ornithine:2-oxoglutarate aminotransferase, no gene assigned.
- 2-Oxoglutarate + H+ + L-3-Amino-isobutanoate ⇌ L-Glutamate + (S)-Methylmalonate semialdehyde in the cytosol. L-3-Amino-isobutanoate:2-oxoglutarate aminotransferase, no gene assigned.
- H2O + ATP + L-Aspartate + L-Glutamine ⇌ Diphosphate + AMP + L-Glutamate + H+ + L-Asparagine in the cytosol. L-Aspartate:L-glutamine amido-ligase (AMP-forming), no gene assigned.
- ATP + L-Glutamate + tRNA (Glu) → Diphosphate + AMP + L-Glutamyl-tRNA(Glu) in the cytosol. Glutamyl-tRNA synthetase, no gene assigned.
- NADPH + H+ + L-Glutamyl-tRNA(Glu) → NADP+ + (S)-4-Amino-5-oxopentanoate + tRNA (Glu) in the cytosol. glutamyl-tRNA reductase, no gene assigned.
- (S)-4-Amino-5-oxopentanoate → 5-Aminolevulinate in the cytosol. (S)-4-Amino-5-oxopentanoate 4,5-aminomutase (R), no gene assigned.
- 2 5-Aminolevulinate → 2 H2O + H+ + Porphobilinogen in the cytosol. 5-Aminolevulinate hydro-lyase(adding 5-aminolevulinate andcyclizing), no gene assigned.
- H2O + 4 Porphobilinogen → Hydroxymethylbilane + 4 NH4+ in the cytosol. hydroxymethylbilane synthase, no gene assigned.
- Hydroxymethylbilane → H2O + Uroporphyrinogen III in the cytosol. Hydroxymethylbilane hydro-lyase(cyclizing), no gene assigned.
- 4 H+ + Uroporphyrinogen III → 4 CO2 + Coproporphyrinogen III in the cytosol. Uroporphyrinogen-III carboxy-lyase, no gene assigned.
- Oxygen + 2 H+ + Coproporphyrinogen III → 2 H2O + 2 CO2 + Protoporphyrinogen IX in the cytosol. Coproporphyrinogen:oxygen oxidoreductase(decarboxylating), no gene assigned.
- 3 Oxygen + 2 Protoporphyrinogen IX → 6 H2O + 2 Protoporphyrin in the cytosol. Protoporphyrinogen-IX:oxygen oxidoreductase, no gene assigned.
- Iron + Protoporphyrin → Heme + 2 H+ in the cytosol. Protoporphyrin ferro-lyase, no gene assigned.
- 2 S-Adenosyl-L-methionine + 6 H+ + Uroporphyrinogen III → 2 S-Adenosyl-L-homocysteine + Precorrin 2 in the cytosol. S-Adenosyl-L-methionine:uroporphyrin-III C-methyltransferase, no gene assigned.
- H2O + S-Adenosyl-L-homocysteine → Adenine + S-Ribosyl-L-homocysteine in the cytosol. S-Adenosyl-L-homocysteine homocysteinylribohydrolase, no gene assigned.
- H2O + S-Adenosyl-L-homocysteine → L-Homocysteine + Adenosine in the cytosol. S-Adenosyl-L-homocysteine hydrolase, no gene assigned.
- L-Homocysteine + 5-Methyltetrahydropteroyltri-L-glutamate → L-Methionine + Tetrahydropteroyltri-L-glutamate in the cytosol. 5-Methyltetrahydropteroyltri-L-glutamate:L-homocysteineS-methyltransferase, no gene assigned.
- H2O + ATP + L-Methionine → Orthophosphate + Diphosphate + S-Adenosyl-L-methionine in the cytosol. ATP:L-methione S-adenosyltransferase (R), no gene assigned.
- S-Adenosyl-L-methionine + H+ ⇌ CO2 + S-Adenosylmethioninamine in the cytosol. S-Adenosyl-L-methionine carboxy-lyase, no gene assigned.
- Putrescine + S-Adenosylmethioninamine → H+ + 5'-Methylthioadenosine + Spermidine in the cytosol. S-Adenosylmethioninamine:putrescine 3-aminopropyltransferase, no gene assigned.
- Spermidine + S-Adenosylmethioninamine → 5 H+ + 5'-Methylthioadenosine + Spermine in the cytosol. S-Adenosylmethioninamine:putrescine 3-aminopropyltransferase, no gene assigned.
- S-Adenosyl-L-methionine + Cobalt-precorrin 3 → S-Adenosyl-L-homocysteine + Cobalt-precorrin 4 in the cytosol. Cobalt-precorrin 3 + S-Adenosyl-L-methionine >=<Cobalt-precorrin 4 + S-Adenosyl-L-homocysteine, no gene assigned.
- S-Adenosyl-L-methionine + Cobalt-precorrin 4 → S-Adenosyl-L-homocysteine + H+ + Cobalt-precorrin 5 in the cytosol. cobalt-precorrin-4 methyltransferase, no gene assigned.
- S-Adenosyl-L-methionine + pe160161 → H+ + pe170cyc in the cytosol. PE170cyc, no gene assigned.
- S-Adenosyl-L-methionine + Precorrin 2 → S-Adenosyl-L-homocysteine + 8 H+ + Precorrin 3A in the cytosol. S-Adenosyl-L-methionine:precorrin-4 C20-methyltransferase, no gene assigned.
- NADH + Oxygen + 2 H+ + Precorrin 3A → H2O + NAD+ + Precorrin 3B in the cytosol. Precorrin 3A + Oxygen >=< Precorrin 3B, no gene assigned.
- S-Adenosyl-L-methionine + Precorrin 3B → S-Adenosyl-L-homocysteine + 3 H+ + Precorrin 4 in the cytosol. S-Adenosyl-L-methionine:precorrin-3B C17-methyltransferase, no gene assigned.
- S-Adenosyl-L-methionine + Precorrin 4 → S-Adenosyl-L-homocysteine + H+ + Precorrin 5 in the cytosol. S-adenosyl-L-methionine:precorrin-4 C11 methyltransferase, no gene assigned.
- S-Adenosyl-L-methionine + Precorrin 2 → S-Adenosyl-L-homocysteine + H+ + Precorrin 3A in the cytosol. precorrin-2 C20-methyltransferase, no gene assigned.
- 2 S-Adenosyl-L-methionine + Precorrin 6Y → CO2 + 2 S-Adenosyl-L-homocysteine + Precorrin 8X in the cytosol. S-Adenosyl-L-methionine:1-precorrin-6Y C5,15-methyltransferase(C-12-decarboxylating), no gene assigned.
- Precorrin 8X → 6 H+ + Hydrogenobyrinate in the cytosol. Precorrin 8X 11,12-methylmutase, no gene assigned.
- 2 H2O + 2 ATP + 2 L-Glutamine + Hydrogenobyrinate → 2 ADP + 2 Orthophosphate + 2 L-Glutamate + 4 H+ + Hydrogenobyrinate a,c diamide in the cytosol. cobyrinic acid a,c-diamide synthase, no gene assigned.
- ATP + NH3 + L-Glutamate → ADP + Orthophosphate + L-Glutamine in the cytosol. L-Glutamate:ammonia ligase (ADP-forming), no gene assigned.
- L-Glutamine + N-(5'-Phospho-D-1'-ribulosylformimino)-5-amino-1-(5''-phospho-D-ribosyl)-4-imidazolecarboxamide → L-Glutamate + H+ + D-erythro-1-(Imidazol-4-yl)glycerol 3-phosphate + 1-(5'-Phosphoribosyl)-5-amino-4-imidazolecarboxamide in the cytosol. 1-(5'-Phosphoribosyl)-5-amino-4-imidazolecarboxamide +L-Glutamate + D-erythro-1-(Imidazol-4-yl)glycerol 3-phosphate >=< N-(5'-Phospho-D-1'-ribulosylformimino)-5-amino-1-(5''-phospho-D-ribosyl)-4-imidazolecarboxamide + L-Glutamine (R), no gene assigned.
- ATP + L-Glutamate → ADP + L-Glutamyl 5-phosphate in the cytosol. ATP:L-glutamate 5-phosphotransferase, no gene assigned.
- NADP+ + Orthophosphate + L-Glutamate 5-semialdehyde ⇌ NADPH + H+ + L-Glutamyl 5-phosphate in the cytosol. L-Glutamate-5-semialdehyde:NADP+ 5-oxidoreductase (phosphorylationg), no gene assigned.
- 2 L-Glutamate → 2-Oxoglutarate + L-Glutamine + 2 H+ in the cytosol. L-glutamate:ferredoxin oxidoreductase (transaminating), no gene assigned.
- Oxalosuccinate ⇌ CO2 + 2-Oxoglutarate + 2 H+ in the cytosol. Oxalosuccinate:NADP+ oxidoreductase (decarboxylating), no gene assigned.
- 2-Oxoglutarate + L-Alanine → Pyruvate + L-Glutamate in the cytosol. L-Alanine:2-oxoglutarate aminotransferase, no gene assigned.
- CO2 + (S)-2-Acetolactate ⇌ 2 Pyruvate + H+ in the cytosol. (S)-2-Acetolactate pyruvate-lyase (carboxylating), no gene assigned.
- D-Serine ⇌ NH3 + Pyruvate + H+ in the cytosol. D-serine ammonia-lyase, no gene assigned.
- L-Alanine + (S)-Methylmalonate semialdehyde ⇌ Pyruvate + H+ + L-3-Amino-isobutanoate in the cytosol. L-Alanine:3-oxopropanoate aminotransferase, no gene assigned.
- NAD+ + (R)-Lactate ⇌ NADH + Pyruvate + H+ in the cytosol. (R)-Lactate:NAD+ oxidoreductase, no gene assigned.
- L-Serine ⇌ NH3 + Pyruvate + H+ in the cytosol. L-serine ammonia-lyase, no gene assigned.
- Pyruvate + L-Aspartate 4-semialdehyde → 2 H2O + H+ + 2,3-Dihydrodipicolinate in the cytosol. L-Aspartate-4-semialdehyde hydro-lyase (adding pyruvate andcyclizing), no gene assigned.
- NADPH + H+ + 2,3-Dihydrodipicolinate → NADP+ + 2,3,4,5-Tetrahydrodipicolinate in the cytosol. 2,3,4,5-Tetrahydrodipicolinate:NADP+ oxidoreductase (R), no gene assigned.
- H2O + Succinyl-CoA + 2,3,4,5-Tetrahydrodipicolinate → CoA + N-Succinyl-2-L-amino-6-oxoheptanedioate in the cytosol. Succinyl-CoA:2,3,4,5-tetrahydropyridine-2-carboxylateN-succinyltransferase, no gene assigned.
- Pyruvate + Thiamin diphosphate + H+ → CO2 + 2-(alpha-Hydroxyethyl)thiamine diphosphate in the cytosol. 2-(alpha-Hydroxyethyl)thiamine diphosphate pyruvate-lyase(carboxylating) (R), no gene assigned.
- Lipoamide + 2-(alpha-Hydroxyethyl)thiamine diphosphate → Thiamin diphosphate + S-Acetyldihydrolipoamide in the cytosol. 2-oxoglutarate dehydrogenase complex: pyruvate dehydrogenase, no gene assigned.
- H2O + Thiamin diphosphate → Orthophosphate + H+ + Thiamin monophosphate in the cytosol. Thiamin diphosphate phosphohydrolase, no gene assigned.
- ATP + Thiamin monophosphate → ADP + Thiamin diphosphate in the cytosol. ATP:thiamin-phosphate phosphotransferase, no gene assigned.
- 2-Oxoglutarate + Thiamin diphosphate + H+ → CO2 + 3-Carboxy-1-hydroxypropyl-ThPP in the cytosol. 2-Oxoglutarate:Thiamin diphosphate 2-oxidoreductase(decarboxylatingand acceptor-succinylating), no gene assigned.
- Lipoamide + 3-Carboxy-1-hydroxypropyl-ThPP → Thiamin diphosphate + S-Succinyldihydrolipoamide in the cytosol. 3-Carboxy-1-hydroxypropyl-ThPP:lipoamde2-oxidoreductase(decarboxylating and acceptor-succinylating), no gene assigned.
- Succinyl-CoA + Dihydrolipoamide ⇌ CoA + S-Succinyldihydrolipoamide in the cytosol. Succinyl-CoA:dihydrolipoamide S-succinyltransferase, no gene assigned.
- Acetyl-CoA + Dihydrolipoamide ⇌ CoA + S-Acetyldihydrolipoamide in the cytosol. Acetyl-CoA:dihydrolipoamide S-acetyltransferase, no gene assigned.
- H2O + ATP + Pyruvate → Orthophosphate + AMP + Phosphoenolpyruvate + 2 H+ in the cytosol. ATP:pyruvate,water phosphotransferase, no gene assigned.
- Oxaloacetate + ITP ⇌ CO2 + Phosphoenolpyruvate + IDP in the cytosol. ITP:oxaloacetate carboxy-lyase (transphosphorylating), no gene assigned.
- Phosphoenolpyruvate + Shikimate 3-phosphate ⇌ Orthophosphate + 5-O-(1-Carboxyvinyl)-3-phosphoshikimate in the cytosol. Phosphoenolpyruvate:3-phosphoshikimate5-O-(1-carboxyvinyl)-transferase, no gene assigned.
- 5-O-(1-Carboxyvinyl)-3-phosphoshikimate → Orthophosphate + Chorismate in the cytosol. 5-O-(1-Carboxyvinyl)-3-phosphoshikimate phosphate-lyase, no gene assigned.
- Chorismate ⇌ Isochorismate in the cytosol. Chorismate hydroxymutase, no gene assigned.
- Chorismate → Pyruvate + 4-Hydroxybenzoate in the cytosol. 4-Hydroxybenzoate + Pyruvate >=< Chorismate (R), no gene assigned.
- NH3 + Pyruvate + H+ + Hydrogen sulfide → H2O + L-Cysteine in the cytosol. L-Cysteine L-homocysteine-lyase (deaminating) (R), no gene assigned.
- ATP + L-Cysteine + D-4'-Phosphopantothenate → ADP + Orthophosphate + H+ + (R)-4'-Phosphopantothenoyl-L-cysteine in the cytosol. (R)-4'-Phosphopantothenate:L-cysteine ligase, no gene assigned.
- H+ + (R)-4'-Phosphopantothenoyl-L-cysteine → CO2 + Pantetheine 4'-phosphate in the cytosol. N-[(R)-4'-Phosphopantothenoyl]-L-cysteine carboxy-lyase, no gene assigned.
- ATP + H+ + Pantetheine 4'-phosphate ⇌ Diphosphate + Dephospho-CoA in the cytosol. ATP:pantetheine-4'-phosphate adenylyltransferase, no gene assigned.
- ATP + Dephospho-CoA → ADP + CoA + H+ in the cytosol. ATP:dephospho-CoA 3'-phosphotransferase, no gene assigned.
- ATP + L-Glutamate + L-Cysteine → ADP + Orthophosphate + H+ + gamma-L-Glutamyl-L-cysteine in the cytosol. L-Glutamate:L-cysteine gamma-ligase (ADP-forming), no gene assigned.
- ATP + Glycine + gamma-L-Glutamyl-L-cysteine → ADP + Orthophosphate + Glutathione + H+ in the cytosol. gamma-L-Glutamyl-L-cysteine:glycine ligase (ADP-forming), no gene assigned.
- NADP+ + 2 Glutathione ⇌ NADPH + H+ + Oxidized glutathione in the cytosol. NADPH:oxidized-glutathione oxidoreductase, no gene assigned.
- (R)-S-Lactoylglutathione ⇌ Glutathione + Methylglyoxal in the cytosol. (R)-S-Lactoylglutathione methylglyoxal-lyase (isomerizing), no gene assigned.
- H2O2 + 2 Glutathione → 2 H2O + Oxidized glutathione in the cytosol. Glutathione:hydrogen-peroxide oxidoreductase, no gene assigned.
- H2O + Glutathione → L-Glutamate + Cys-Gly in the cytosol. Glutathione + H2O >=< Cys-Gly + L-Glutamate, no gene assigned.
- ATP + L-Glutamate + Dihydropteroate → ADP + Orthophosphate + Dihydrofolate in the cytosol. Tetrahydrofolate:L-glutamate gamma-ligase (ADP-forming), no gene assigned.
- NADP+ + Dihydrofolate ⇌ NADPH + Folic acid in the cytosol. Dihydrofolate:NADP+ oxidoreductase, no gene assigned.
- NADP+ + Tetrahydrofolate ⇌ NADPH + H+ + Dihydrofolate in the cytosol. 5,6,7,8-Tetrahydrofolate:NADP+ oxidoreductase, no gene assigned.
- L-Glutamate + 2-keto-4-methylthiobutyrate → 2-Oxoglutarate + L-Methionine in the cytosol. UNK3, no gene assigned.
- NADPH + 2-Oxoglutarate + L-Glutamine + H+ → NADP+ + 2 L-Glutamate in the cytosol. L-Glutamate:NADP+ oxidoreductase (transaminating) (R), no gene assigned.
- L-Glutamate + 3-(Imidazol-4-yl)-2-oxopropyl phosphate → 2-Oxoglutarate + L-Histidinol phosphate in the cytosol. 5-Amino-2-oxopentanoate:2-oxoglutarate aminotransferase (R), no gene assigned.
- 2-Oxoglutarate → CO2 + Succinate semialdehyde in the cytosol. 2-Oxoglutarate carboxy-lyase, no gene assigned.
- H2O + NAD+ + Succinate semialdehyde → NADH + Succinate + 2 H+ in the cytosol. Succinate-semialdehyde:NAD+ oxidoreductase, no gene assigned.
- H2O + Succinamic Acid ⇌ NH3 + Succinate in the cytosol. Succinamic acid amidohydrolase, no gene assigned.
- ATP + CoA + Succinate ⇌ ADP + Orthophosphate + Succinyl-CoA in the cytosol. Succinate:CoA ligase (ADP-forming), no gene assigned.
- Succinyl-CoA + Acetoacetate ⇌ Succinate + Acetoacetyl-CoA in the cytosol. Succinyl-CoA:3-oxo-acid CoA-transferase, no gene assigned.
- FAD + Succinate ⇌ Fumarate + FADH2 in the cytosol. Succinate:(acceptor) oxidoreductase, no gene assigned.
- N6-(1,2-Dicarboxyethyl)-AMP ⇌ AMP + Fumarate in the cytosol. N6-(1,2-Dicarboxyethyl)AMP AMP-lyase, no gene assigned.
- 1-(5'-Phosphoribosyl)-5-amino-4-(N-succinocarboxamide)-imidazole ⇌ Fumarate + 1-(5'-Phosphoribosyl)-5-amino-4-imidazolecarboxamide in the cytosol. 1-(5'-Phosphoribosyl)-5-amino-4-(N-succinocarboxamide)-imidazoleAMP-lyase, no gene assigned.
- (S)-Malate ⇌ H2O + Fumarate in the cytosol. (S)-Malate hydro-lyase, no gene assigned.
- 2 Acetyl-CoA ⇌ CoA + Acetoacetyl-CoA in the cytosol. Acetyl-CoA:acetyl-CoA C-acetyltransferase, no gene assigned.
- NAD+ + (S)-3-Hydroxybutanoyl-CoA ⇌ NADH + H+ + Acetoacetyl-CoA in the cytosol. (S)-3-Hydroxybutanoyl-CoA:NAD+ oxidoreductase, no gene assigned.
- L-Arginine + Succinyl-CoA → CoA + H+ + N2-Succinyl-L-arginine in the cytosol. Succinyl-CoA:L-arginine N2-succinyltransferase, no gene assigned.
- 2 H2O + N2-Succinyl-L-arginine → CO2 + 2 NH3 + N2-Succinyl-L-ornithine in the cytosol. N2-Succinyl-L-arginine >=< N2-Succinyl-L-ornithine + CO2 + 2 NH3, no gene assigned.
- 2-Oxoglutarate + N2-Succinyl-L-ornithine → L-Glutamate + N2-Succinyl-L-glutamate 5-semialdehyde in the cytosol. N2-Succinyl-L-ornithine:2-oxo-acid aminotransferase, no gene assigned.
- L-Glutamate + UDP-L-Ara4O → 2-Oxoglutarate + UDP-L-Ara4N in the cytosol. UDP-L-Ara4O + L-Glutamate >=< UDP-L-Ara4N + 2-Oxoglutarate, no gene assigned.
- Oxygen + 2-Oxoglutarate + KDO2-lipid IV(A) → CO2 + Succinate + KDO-KO-lipid4 in the cytosol. Kdo Oxidase, no gene assigned.
- Myristoyl-ACP (n-C14:0ACP) + KDO-KO-lipid4 → KDO-KO-lipid (A) + ACP in the cytosol. KDO2-lipidA Synthesis (bcj), no gene assigned.
- 2 UDPglucose + UDP-D-galactose + dTDP-6-deoxy-L-mannose + KDO-KO-lipid (A) + 5 ADP-L-glycero-D-manno-heptose + UDP-D-Quinovosamine → 5 ADP + 4 UDP + 6 H+ + dTDP + BCJ Core LipidA in the cytosol. BCJ: KDO-KO-Lipid A _Core Synthesis, no gene assigned.
- ATP + dTDP ⇌ ADP + dTTP in the cytosol. ATP:nucleoside-diphosphate phosphatransferase, no gene assigned.
- H+ + D-Glucose 1-phosphate + dTTP ⇌ Diphosphate + dTDPglucose in the cytosol. dTTP:alpha-D-glucose-1-phosphate thymidylyltransferase, no gene assigned.
- dTDPglucose → H2O + 4,6-Dideoxy-4-oxo-dTDP-D-glucose in the cytosol. dTDPglucose >=< 4,6-Dideoxy-4-oxo-dTDP-D-glucose + H2O, no gene assigned.
- 4,6-Dideoxy-4-oxo-dTDP-D-glucose ⇌ dTDP-4-dehydro-6-deoxy-L-mannose in the cytosol. 4,6-Dideoxy-4-oxo-dTDP-D-glucose >=<dTDP-4-dehydro-6-deoxy-L-mannose, no gene assigned.
- H+ + dTDP-4-dehydro-6-deoxy-L-mannose + 3-hydroxydecanoyl-3-hydroxydecanoate → dTDP + mono-Rhamnolipid in the cytosol. rhamnosyltransferase chain B, no gene assigned.
- ATP + dTMP ⇌ ADP + dTDP in the cytosol. ATP:dTMP phosphotransferase, no gene assigned.
- H+ + dTDP-4-dehydro-6-deoxy-L-mannose + mono-Rhamnolipid → dTDP + di-Rhamnolipid in the cytosol. rhamnosyltransferase 2, no gene assigned.
- NADPH + H+ + dTDP-4-dehydro-6-deoxy-L-mannose → NADP+ + dTDP-6-deoxy-L-mannose in the cytosol. dTDP-6-deoxy-L-mannose:NADP+ 4-oxidoreductase (R), no gene assigned.
- BCJ Core LipidA + undecaprenyl phosphate-4-amino-4-deoxy-L-arabinose → Undecaprenyl phosphate + BCJ_acolipa in the cytosol. 4-amino-4-deoxy-L-arabinotransferase (LPS lipid A modification), no gene assigned.
- 2-Oxoglutarate + O-Phospho-L-serine → L-Glutamate + 3-Phosphonooxypyruvate in the cytosol. 3-Phosphoserine:2-oxoglutarate aminotransferase, no gene assigned.
- Acetyl-CoA + L-Glutamate → CoA + H+ + N-Acetyl-L-glutamate in the cytosol. Acetyl-CoA:L-glutamate N-acetyltransferase, no gene assigned.
- 10-Formyltetrahydrofolate + UDP-L-Ara4N → Tetrahydrofolate + UDP-L-Ara4-Formyl-N in the cytosol. 10-Formyltetrahydrofolate + UDP-L-Ara4N >=< Tetrahydrofolate + UDP-L-Ara4FN, no gene assigned.
- H2O + NAD+ + N2-Succinyl-L-glutamate 5-semialdehyde → NADH + 2 H+ + N2-Succinyl-L-glutamate in the cytosol. N2-Succinyl-L-glutamate 5-semialdehyde:NAD+ oxidoreductase, no gene assigned.
- H2O + N2-Succinyl-L-glutamate → L-Glutamate + Succinate in the cytosol. N2-Succinyl-L-glutamate + H2O >=< L-Glutamate + Succinate, no gene assigned.
- H2O + NADP+ + Succinate semialdehyde → NADPH + Succinate + 2 H+ in the cytosol. Succinate-semialdehyde:NADP+ oxidoreductase, no gene assigned.
- H2O + L-Histidinol phosphate → Orthophosphate + L-Histidinol in the cytosol. L-Histidinol-phosphate phosphohydrolase, no gene assigned.
- H2O + 2 NAD+ + L-Histidinol → 2 NADH + 3 H+ + L-Histidine in the cytosol. L-Histidinol:NAD+ oxidoreductase, no gene assigned.
- L-Histidine ⇌ Urocanate + NH4+ in the cytosol. L-Histidine ammonia-lyase, no gene assigned.
- H2O + Urocanate → 4-Imidazolone-5-propanoate in the cytosol. 4,5-Dihydro-4-oxo-5-imidazolepropanoate hydro-lyase (R), no gene assigned.
- H2O + 4-Imidazolone-5-propanoate → N-Formimino-L-glutamate in the cytosol. 4-Imidazolone-5-propanoate amidohydrolase, no gene assigned.
- H2O + N-Formimino-L-glutamate → L-Glutamate + Formamide in the cytosol. N-Formimino-L-glutamate formiminohydrolase, no gene assigned.
- H2O + Formamide → Formate + NH4+ in the cytosol. Formamide amidohydrolase, no gene assigned.
- H2O + Cys-Gly → Glycine + L-Cysteine in the cytosol. membrane alanyl aminopeptidase, no gene assigned.
- L-Threonine ⇌ Glycine + Acetaldehyde in the cytosol. L-Threonine acetaldehyde-lyase, no gene assigned.
- ATP + Glycine + 5-Phosphoribosylamine ⇌ ADP + Orthophosphate + H+ + 5'-Phosphoribosylglycinamide in the cytosol. 5-Phospho-D-ribosylamine:glycine ligase (ADP-forming), no gene assigned.
- Acetyl-CoA + Glycine → CoA + L-2-Amino-3-oxobutanoate in the cytosol. Succinyl-CoA:glycine C-succinyl-transferase(decarboxylating), no gene assigned.
- NAD+ + CoA + Acetaldehyde ⇌ NADH + Acetyl-CoA + H+ in the cytosol. Acetaldehyde:NAD+ oxidoreductase (CoA-acetylating), no gene assigned.
- Acetyl-CoA + Decanoyl-CoA (n-C10:0CoA) ⇌ CoA + 3-Oxododecanoyl-CoA in the cytosol. acetyl-CoA C-acyltransferase (decanoyl-CoA), no gene assigned.
- NADH + H+ + 3-Oxododecanoyl-CoA ⇌ NAD+ + (S)-3-Hydroxydecanoyl-CoA in the cytosol. 3-hydroxyacyl-CoA dehydrogenase (3-oxodecanoyl-CoA), no gene assigned.
- H2O + (S)-3-Hydroxydecanoyl-CoA ⇌ CoA + cis-2-Dodecenoic acid in the cytosol. cis-2-Dodecenoic acid(BDSF) synthase, no gene assigned.
- CoA + H+ + Citrate ⇌ H2O + Acetyl-CoA + Oxaloacetate in the cytosol. Citrate oxaloacetate-lyase ((pro-3S)-CH2COO- -< acetyl-CoA), no gene assigned.
- Acetyl-CoA + L-Homoserine ⇌ CoA + O-Acetyl-L-homoserine in the cytosol. Homoserine O-acetyltransferase, no gene assigned.
- Hydrogen sulfide + O-Acetyl-L-homoserine → Acetate + H+ + L-Homocysteine in the cytosol. O-Acetyl-L-homoserine acetate-lyase (adding methanethiol), no gene assigned.
- ATP + Acetate + 2 H+ → Diphosphate + Acetyl adenylate in the cytosol. Acetate:CoA ligase (AMP-forming), no gene assigned.
- CoA + Acetyl adenylate ⇌ AMP + Acetyl-CoA + 2 H+ in the cytosol. Acetyl adenylate:CoA ligase (AMP-forming), no gene assigned.
- Orthophosphate + Acetyl-CoA ⇌ CoA + Acetyl phosphate in the cytosol. Acetyl-CoA:orthophosphate acetyltransferase, no gene assigned.
- H2O + Acetyl phosphate → Orthophosphate + Acetate in the cytosol. Acetyl phosphate phosphohydrolase, no gene assigned.
- ATP + Acetate → ADP + Acetyl phosphate in the cytosol. ATP:acetate phosphotransferase, no gene assigned.
- ATP + CoA + Acetate → Diphosphate + AMP + Acetyl-CoA in the cytosol. Acetate:CoA ligase (AMP-forming), no gene assigned.
- Acetyl-CoA + L-Serine → CoA + O-Acetyl-L-serine in the cytosol. L-Serine + Acetyl-CoA >=< O-Acetyl-L-serine + CoA, no gene assigned.
- Hydrogen sulfide + O-Acetyl-L-serine → Acetate + H+ + L-Cysteine in the cytosol. O3-Acetyl-L-serine acetate-lyase (adding hydrogen sulfide), no gene assigned.
- Oxygen + L-Cysteine → 3-Sulfino-L-alanine in the cytosol. L-Cysteine:oxygen oxidoreductase, no gene assigned.
- ATP + Acetyl-CoA + HCO3- → ADP + Orthophosphate + H+ + Malonyl-CoA in the cytosol. Acetyl-CoA:carbon-dioxide ligase (ADP-forming), no gene assigned.
- Acetyl-CoA + D-Glucosamine 1-phosphate → CoA + H+ + N-Acetyl-alpha-D-glucosamine 1-phosphate in the cytosol. Acetyl-CoA:D-glucosamine-1-phosphate N-acetyltransferase, no gene assigned.
- UTP + N-Acetyl-alpha-D-glucosamine 1-phosphate → Diphosphate + UDP-N-acetyl-D-glucosamine + H+ in the cytosol. UTP:N-acetyl-alpha-D-glucosamine-1-phosphate uridylyltransferase, no gene assigned.
- UDP-N-acetyl-D-glucosamine + Phosphoenolpyruvate → Orthophosphate + UDP-N-acetyl-3-(1-carboxyvinyl)-D-glucosamine in the cytosol. Phosphoenolpyruvate:UDP-N-acetyl-D-glucosamine1-carboxyvinyl-transferase, no gene assigned.
- NADH + H+ + UDP-N-acetyl-3-(1-carboxyvinyl)-D-glucosamine → NAD+ + UDP-N-acetylmuramate in the cytosol. UDP-N-acetylmuramate:NADP+ oxidoreductase (R), no gene assigned.
- ATP + L-Alanine + UDP-N-acetylmuramate → ADP + Orthophosphate + H+ + UDP-N-acetylmuramoyl-L-alanine in the cytosol. UDP-N-acetylmuramate:L-alanine ligase (ADP-forming), no gene assigned.
- UDP-N-acetyl-D-glucosamine + (R)-3-Hydroxytetradecanoyl-[acyl-carrier protein] → UDP-3-O-(3-hydroxytetradecanoyl)-N-acetylglucosamine + ACP in the cytosol. UDP-N-acetylglucosamine acyltransferase, no gene assigned.